Organism: Mus musculus

Receptors in cell-cell communication lists:
- Casr (Extracellular calcium-sensing receptor): listed by MEBOCOST; metabolite receptor; PMID 35054903

Ligand: Oxidized glutathione